MNXR164212: reaction in the MetaNetX namespace

Reaction: 2 a reduced ferredoxin [iron-sulfur] cluster + 2 H(+) + 2,4-dibromophenol + O2 + 3,5-dibromobenzene-1,2-diol = 2 an oxidized ferredoxin [iron-sulfur] cluster + 2,4-dibromo-6-(2,4-dibromo-6-hydroxyphenoxy)phenol + 2 H2O
Mass and charge balanced.
Compounds:
- a reduced ferredoxin [iron-sulfur] cluster (MNXM169; metacycM:Reduced-ferredoxins), Fe2S2*8, charge 1, SMILES [*][*][Fe+2]1([*][*])[S-2][Fe+3]([*][*])([*][*])[S-2]1
- H(+) (MNXM1; mnx:PROTON), H, charge 1, SMILES [H+]
- 2,4-dibromophenol (MNXM34511; chebi:34238), C6H4Br2O, charge 0, SMILES OC1=C(Br)C=C(Br)C=C1
- O2 (MNXM735438; chebi:15379), O2, charge 0, SMILES O=O
- 3,5-dibromobenzene-1,2-diol (MNXM746116; chebi:140214), C6H4Br2O2, charge 0, SMILES OC1=C(O)C(Br)=CC(Br)=C1
- an oxidized ferredoxin [iron-sulfur] cluster (MNXM178; metacycM:Oxidized-ferredoxins), Fe2S2*8, charge 2, SMILES [*][*][Fe+3]1([*][*])[S-2][Fe+3]([*][*])([*][*])[S-2]1
- 2,4-dibromo-6-(2,4-dibromo-6-hydroxyphenoxy)phenol (MNXM818685; metacycM:CPD-20563), C12H6Br4O3, charge 0, SMILES OC1=C(OC2=C(O)C(Br)=CC(Br)=C2)C(Br)=CC(Br)=C1
- H2O (WATER; mnx:WATER), H2O, charge 0, SMILES [H]O[H]
EC numbers: 1.14.19.M18

The same reaction in each source database:
- MetaCyc RXN-19119: 2,4-dibromophenol + 3,5-dibromocatechol + dioxygen + 2 a reduced ferredoxin [iron-sulfur] cluster + 2 H+ => 2,4-dibromo-6-(2,4-dibromo-6-hydroxyphenoxy)phenol + 2 H2O + 2 an oxidized ferredoxin [iron-sulfur] cluster
